benzimidazolyl adenosylcobamide biosynthesis from adenosylcobinamide-GDP (MetaCyc pathway; reactions matched in BKMS-react)

1. nicotinic acid mononucleotide + benzimidazole = 1-alpha-D-ribofuranosylbenzimidazole 5'-phosphate + nicotinate
   enzyme: nicotinate-nucleotide-dimethylbenzimidazole phosphoribosyltransferase (EC 2.4.2.21) [Escherichia coli K-12 cobT]
   note: natural substrates, nucleotide
   ids: MetaCyc RXN-19298; BRENDA BS323212
2. adenosylcobinamide-GDP + benzimidazole ribotide phosphate = Coalpha-[alpha-(benzimidazolyl)]-Cobeta-adenosylcobamide 5'-phosphate + GMP + H+
   enzyme: adenosylcobinamide-GDP ribazoletransferase (EC 2.7.8.26) [Escherichia coli K-12 cobS]
   note: natural substrates
   ids: MetaCyc RXN-19302
3. Coalpha-[alpha-(benzimidazolyl)]-Cobeta-adenosylcobamide 5'-phosphate + H2O = Coalpha-[alpha-(benzimidazolyl)]-Cobeta-adenosylcobamide + phosphate
   enzyme: adenosylcobalamin/alpha-ribazole phosphatase (EC 3.1.3.73) [Escherichia coli K-12 cobC]
   note: natural substrates
   ids: MetaCyc RXN-19326
Gene names in square brackets are Swiss-Prot proteins with that EC number.